# SHH (sonic hedgehog signaling molecule)

Organism: Homo sapiens
Source: CollecTRI2
Regulator class: other regulator or complex
Content: signed links from curated resources and from text mining of abstracts (ExTRI2); counts in brackets are statements of an increase or a decrease

Activated targets (6):
- HHIP (hedgehog interacting protein): GOA
- NKX6-1 (NK6 homeobox 1): Pavlidis2021; PMID 17026983
- SOSTDC1 (sclerostin domain containing 1): GOA
- NKX2-2 (NK2 homeobox 2): Pavlidis2021; PMID 17026983
- CCND1 (cyclin D1): Pavlidis2021; PMID 15136151
- PVR (PVR cell adhesion molecule): Pavlidis2021 (2 up, 0 down); PMID 11983699

Repressed targets (3):
- FGF4 (fibroblast growth factor 4): GOA
- KRT73 (keratin 73): GOA
- SP5 (Sp5 transcription factor): GOA
